Reaction: H+ + NADPH + Acetone <-> NADP+ + 2-Propanol (SABIO-RK)

Cavia porcellus: carbonyl reductase (NADPH) (EC 1.1.1.184). Source: Purification and characterization of a novel pyrazole-sensitive carbonyl reductase in guinea pig lung (PMID 6753749).
  - Acetone + NADPH => NADP+ + 2-Propanol; tissue lung; rate law Michaelis-Menten; pH 6, 25 °C; Km(Acetone) 9.1e-05 M, concentration(NADPH) 8e-05 M, Vmax 6.76e-05 katal g^-1
Lactobacillus brevis: alcohol dehydrogenase (NADP+) (EC 1.1.1.2), radh (Q84EX5). Source: Metabolomics for biotransformations: Intracellular redox cofactor analysis and enzyme kinetics offer insight into whole cell processes (PMID 19489025).
  - H+ + NADPH + Acetone => NADP+ + 2-Propanol; rate law Bisubstrate Michaelis-Menten with competititve substrate inhibition or competititve product inhibition; recombinant; pH 6, 30 °C; Ki(NADP+) 0.00426 ± 0.0008912 M, Ki(2-Propanol) 9.6e-05 ± 1.32e-05 M, Km(Acetone) 0.00013 ± 9.7e-06 M, Ki(Acetone) 0.9219 ± 0.06711 M, concentration(2-Propanol) 0 to 0.1 M, concentration(NADP+) 0 to 0.00075 M, Vmax 2.15e-05 ± 2.443e-06 katal g^-1, concentration(unknown compound) 0.2 mg/ml, Vmax 5.667e-06 ± 1.537e-06 katal g^-1, concentration(Acetone) 0 to 4 M, concentration(NADPH) 0 to 0.0003 M, Km(NADPH) 2.95e-06 ± 9.61e-07 M
  - NADP+ + 2-Propanol => Acetone + NADPH + H+; rate law Bisubstrate Michaelis-Menten with competititve substrate inhibition or competititve product inhibition; recombinant; pH 6, 30 °C; Km(2-Propanol) 0.00136 ± 9.9e-05 M, concentration(NADPH) 0 to 0.00022 M, concentration(Acetone) 0 to 0.005 M, Ki(NADPH) 2.4e-06 ± 8.6e-07 M, Ki(Acetone) 4.61e-06 ± 4.58e-07 M, concentration(2-Propanol) 0 to 4 M, Km(NADP+) 1.61e-06 ± 1.54e-07 M, Vmax 3.69e-06 ± 1.39e-06 katal g^-1, concentration(NADP+) 0 to 0.00075 M, concentration(unknown compound) 0.2 mg/ml, Ki(2-Propanol) 3.88 ± 0.4559 M, Vmax 9e-06 ± 2.555e-06 katal g^-1
Mus musculus: carbonyl reductase (NADPH) (EC 1.1.1.184), Cbr2 (P08074). Source: Enzymatic characteristics and subcellular distribution of a short-chain dehydrogenase/reductase family protein, P26h, in hamster testis and epididymis (PMID 11141073).
  - 2-Propanol + NADP+ => Acetone + NADPH; tissue lung; rate law Michaelis-Menten; pH 7, 25 °C; Vmax 6e-06 katal g^-1, Km(2-Propanol) 0.0071 M, concentration(NADP+) 0.00025 M, Vmax/Km(2-Propanol) 0.0008333 katal M^-1 g^-1
Pyrococcus furiosus: alcohol dehydrogenase (EC 1.1.1.1), adhA (O73949). Source: Genetic and biochemical characterization of a short-chain alcohol dehydrogenase from the hyperthermophilic archaeon Pyrococcus furiosus (PMID 11358525).
  - H+ + NADPH + Acetone => 2-Propanol + NADP+
  - NADP+ + 2-Propanol => NADPH + H+ + Acetone